SRP54 (SGD:S000006292)
Organism: Saccharomyces cerevisiae S288C
Type: Gene Ontology causal activity model

Annotated activities:
- SRP54 has 7S RNA binding [direct assay: PMID 14681587]
- SRP54 acts in SRP-dependent cotranslational protein targeting to membrane [direct assay: PMID 10921896]
Other statements:
- SRP54 (located in endoplasmic reticulum) [high throughput direct assay: PMID 26928762]
- SRP54 (part of signal recognition particle, endoplasmic reticulum targeting) [direct assay: PMID 7925282]